Chorismate biosynthesis in Ajellomyces capsulatus (strain H143) (Darling's disease fungus) (Histoplasma capsulatum)

Class: Metabolic intermediate biosynthesis

Sub-pathway: chorismate from D-erythrose 4-phosphate and phosphoenolpyruvate
Step 2 of 7: Pentafunctional AROM polypeptide, gene HCDG_03716, UniProt C6HCG7, EC 4.2.3.4, 2.5.1.19, 2.7.1.71, 4.2.1.10, 1.1.1.25
  7-phospho-2-dehydro-3-deoxy-D-arabino-heptonate = 3-dehydroquinate + phosphate [RHEA:21968]
  3-dehydroquinate = 3-dehydroshikimate + H2O [RHEA:21096]
  shikimate + NADP(+) = 3-dehydroshikimate + NADPH + H(+) [RHEA:17737]
  shikimate + ATP = 3-phosphoshikimate + ADP + H(+) [RHEA:13121]
  3-phosphoshikimate + phosphoenolpyruvate = 5-O-(1-carboxyvinyl)-3-phosphoshikimate + phosphate [RHEA:21256]
  Cofactors: Zn(2+)
  Location: Cytoplasm
  Evidence for the pathway: by sequence model
Step 3 of 7: Pentafunctional AROM polypeptide, gene HCDG_03716, UniProt C6HCG7, EC 4.2.3.4, 2.5.1.19, 2.7.1.71, 4.2.1.10, 1.1.1.25
  7-phospho-2-dehydro-3-deoxy-D-arabino-heptonate = 3-dehydroquinate + phosphate [RHEA:21968]
  3-dehydroquinate = 3-dehydroshikimate + H2O [RHEA:21096]
  shikimate + NADP(+) = 3-dehydroshikimate + NADPH + H(+) [RHEA:17737]
  shikimate + ATP = 3-phosphoshikimate + ADP + H(+) [RHEA:13121]
  3-phosphoshikimate + phosphoenolpyruvate = 5-O-(1-carboxyvinyl)-3-phosphoshikimate + phosphate [RHEA:21256]
  Cofactors: Zn(2+)
  Location: Cytoplasm
  Function: The AROM polypeptide catalyzes 5 consecutive enzymatic reactions in prechorismate polyaromatic amino acid biosynthesis.
  Evidence for the pathway: by sequence model
Step 4 of 7: Pentafunctional AROM polypeptide, gene HCDG_03716, UniProt C6HCG7, EC 4.2.3.4, 2.5.1.19, 2.7.1.71, 4.2.1.10, 1.1.1.25
  7-phospho-2-dehydro-3-deoxy-D-arabino-heptonate = 3-dehydroquinate + phosphate [RHEA:21968]
  3-dehydroquinate = 3-dehydroshikimate + H2O [RHEA:21096]
  shikimate + NADP(+) = 3-dehydroshikimate + NADPH + H(+) [RHEA:17737]
  shikimate + ATP = 3-phosphoshikimate + ADP + H(+) [RHEA:13121]
  3-phosphoshikimate + phosphoenolpyruvate = 5-O-(1-carboxyvinyl)-3-phosphoshikimate + phosphate [RHEA:21256]
  Cofactors: Zn(2+)
  Location: Cytoplasm
  Evidence for the pathway: by sequence model
Step 5 of 7: Pentafunctional AROM polypeptide, gene HCDG_03716, UniProt C6HCG7, EC 4.2.3.4, 2.5.1.19, 2.7.1.71, 4.2.1.10, 1.1.1.25
  7-phospho-2-dehydro-3-deoxy-D-arabino-heptonate = 3-dehydroquinate + phosphate [RHEA:21968]
  3-dehydroquinate = 3-dehydroshikimate + H2O [RHEA:21096]
  shikimate + NADP(+) = 3-dehydroshikimate + NADPH + H(+) [RHEA:17737]
  shikimate + ATP = 3-phosphoshikimate + ADP + H(+) [RHEA:13121]
  3-phosphoshikimate + phosphoenolpyruvate = 5-O-(1-carboxyvinyl)-3-phosphoshikimate + phosphate [RHEA:21256]
  Cofactors: Zn(2+)
  Location: Cytoplasm
  Function: The AROM polypeptide catalyzes 5 consecutive enzymatic reactions in prechorismate polyaromatic amino acid biosynthesis.
  Evidence for the pathway: by sequence model
Step 6 of 7: Pentafunctional AROM polypeptide, gene HCDG_03716, UniProt C6HCG7, EC 4.2.3.4, 2.5.1.19, 2.7.1.71, 4.2.1.10, 1.1.1.25
  7-phospho-2-dehydro-3-deoxy-D-arabino-heptonate = 3-dehydroquinate + phosphate [RHEA:21968]
  3-dehydroquinate = 3-dehydroshikimate + H2O [RHEA:21096]
  shikimate + NADP(+) = 3-dehydroshikimate + NADPH + H(+) [RHEA:17737]
  shikimate + ATP = 3-phosphoshikimate + ADP + H(+) [RHEA:13121]
  3-phosphoshikimate + phosphoenolpyruvate = 5-O-(1-carboxyvinyl)-3-phosphoshikimate + phosphate [RHEA:21256]
  Cofactors: Zn(2+)
  Location: Cytoplasm
  Function: The AROM polypeptide catalyzes 5 consecutive enzymatic reactions in prechorismate polyaromatic amino acid biosynthesis.
  Evidence for the pathway: by sequence model
